MNXR157901: Glycerol-3-phosphateacyltransferase(C18:0)

Reaction: Lysophosphatidic acid(plasmodium,C18:0) (MNXM1092557) + CoA (MNXM727276) = octadecanoyl-CoA (MNXM1104352) + sn-glycerol 3-phosphate (MNXM66)
Not balanced or not checked.

The same reaction in each source database:
- BiGG GPAM_pf_18_0 (Glycerol-3-phosphateacyltransferase(C18:0)): Coenzyme A + Lysophosphatidic acid(plasmodium,C18:0) = Glycerol 3-phosphate + Stearoyl-CoA (n-C18:0CoA)
